Topotecan (part 1 of 10)
Rattus norvegicus, Comparative Toxicogenomics Database, MeSH D019772

Topotecan results in decreased expression of mRNA:
- Abcb10, Abcb4, Abcg2, Abcg4, Ackr1, Acot13, Acp1, Acsl1, Acss1, Acyp1, Add2, Afg2a, Ahsp, Akap12, Akap13, Akap9, Akr1c14, Akr7a2, Akr7a3, Akt2, Alad, Aldh1l1, Als2cl, Ambra1, Amn1, Ampd3, Ank1, Ankh, Ankle2, Ankrd17, Anks1a, Anp32a, Anp32e, Apbb1ip, Apeh, Aqp1, Aqp3, Arfgef1, Arhgap17, Arhgap21, Arhgap24, Arhgef18, Arid2, Arid4b, Arih1, Arl15, Arl4a, Asap1, Asf1a, Asf1b, Asns, Aspm, Ass1, Asxl1, Atad5, Atf7ip, Atg4d, Atl2, Atp1b2, Atrx, Aunip, Aurka, Aurkb, B4galt6, Banf1, Bard1, Baz1a, Baz2b, Bcar3, Bcl11a, Bex4, Birc5, Blm, Blnk, Bltp1, Blvrb, Bptf, Brca1, Bsdc1, Btaf1, Btg2, Btrc, Bub1, Bub1b, Camk2d, Camsap2, Ca1, Ca2, Carhsp1, Cblb, Ccdc34, Ccna2, Ccnb1, Ccnb2, Ccne1, Ccne2, Ccnf, Ccr2, Ccrl2, Cd36, Cd52, Cdadc1, Cdc14a, Cdc20, Cdc45, Cdca2, Cdca3, Cdca8, Cdh1, Cdk1, Cdk13, Cdkn1b, Cdkn2c, Cdkn3, Cdr2, Cdt1, Cenpe, Cenpf, Cenpi, Cenpk, Cenpl, Cenpn, Cenpq, Cenpt, Cenpw, Cep128, Cep170, Cep250, Cep57, Cep70, Cep76, Chac2, Chct1, Chd6, Chd7, Chek2, Chit1, CHP, Cibar1, Cirsr, Cit, Ckap2, Ckap5, Cks1b, Cks2, Clasp1, Clasp2, Clcn2, Cln8, Clspn (PMID 25729387)
- Cmah, Cmc1, Cmpk2, Cmss1, Cnot1, Cnot2, Cnot4, Cnot6l, Cnpy1, Cntrob, Coq3, Cpox, Crebbp, Creg1, Csnk1g3, Cspp1, Ctnnal1, Cuedc2, Cul1, Cul3, Cux1, Dapk1, Dapk2, Dck, Dclre1b, Dctpp1, Ddx10, Dedd2, Dek, Dennd4a, Dennd4c, Depdc1, Depdc1b, Dgkd, Dhfr, Dhrs11, Diaph3, Dicer1, Dlg1, Dlgap5, Dmtn, Dmxl2, Dnaja4, Dnmt1, Dnph1, Dock10, Donson, Dpep2, Dscc1, Dsn1, Dtd2, Dtwd2, Dut, Dyrk1a, Dyrk3, E2f8, Ebf1, Eci2, Ect2, Ehmt1, Eif2ak1, Elk3, Elp4, Emb, Enkd1, Enpp1, Entrep1, Ep300, Ep400, Epb41, Epb42, Epor, Eps8, Eri2, Espl1, Etfbkmt, Ets1, Evi5, Exo1, Exoc6, Ext1, Ezh2, Fads2, Fam117a, Fam174a, Fam193a, Mims2, Fam53b, Fam72a, Sack1d, Fancd2, Fbxo11, Fbxo3, Fbxo30, Fbxo34, Fbxo5, Fbxw11, Fcho2, Fchsd2, Fhdc1, Fkbp5, Fli1, Fn3k, Fn3krp, Fndc3b, Fntb, Foxm1, Foxn3, Foxp1, Fry, Fxn, G2e3, Gata1, Gch1, Gclc, Gclm, Gid8, Gigyf2, Gin1, Ginm1, Gins1, Glcci1, Gli4, Glod5, Gmnn, Gpcpd1, Gphn, Gpr19, Gpsm2, Gsta4, Gypc, H1f0, H1f10, H2az2, Hars1, Haus4, Hdgf, Heatr5a, Hectd1, Hectd4, Hells, Hemgn, Herc1, Herc2, Hipk1, Hist3h2ba, Hivep1, Hk1, Hmbs, Hmgb3 (PMID 25729387)
- Hmmr, Hpn, Hscb, Hyls1, Ibtk, Ift27, Ift80, Igfbp5, Ikzf5, Incenp, Inhca, Inpp5d, Ipp, Itsn1, Jarid2, Jmjd1c, Josd2, Kansl1, Kat6a, Kcnn4, Kel, Kif11, Kif13a, Kif15, Kif18a, Kif20a, Kif20b, Kif22, Kif23, Kif2c, Kif4a, Kif7, Kifc1, Klf1, Klf11, Klf5, Klhl12, Klhl42, Klhl6, Knl1, Knstrn, Kntc1, Kpna2, Lef1, Lrch1, Lrrc8d, Lsm2, Lyn, Lyst, Mad2l1, Magi3, Map2k4, Map4k3, Map4k5, Marchf3, Marchf8, Mark3, Mcm10, Mcm2, Mcm3, Mcm4, Mcm6, Mcm7, Mcm8, Mdc1, Saxo6, Med13l, Mef2a, Melk, Metap2, Metrn, Mgll, Mgst3, Mier1, Minpp1, Mios, Mis18a, Mki67, Mkln1, Mllt10, Mllt3, Mmadhc, Mms22l, Mnd1, Mpst, Mt1a, Mtfr1, Mthfd1, Mthfs, Mtus1, Mxd3, Mybl2, Myh10, Mylk2, Myo5c, Myzap, Mzt1, Nags, Nanp, Narf, Nasp, Natd1, Nbn, Ncapd2, Ncapg2, Ncaph, Ncoa1, Ndc80, Nedd4l, Nedd9, Net1, Neto2, Nfatc1, Nfia, Nfx1, Nfyb, Nipbl, Nmral1, Notch2, Nr3c1, Nrf1, Nrip1, Nrp1, Nsd2, Nt5dc2, Nudt2, Nuf2, Numb, Nup210, Nupr2, Nusap1, Nxpe3, Nxt1, Odf2l, Olfm1, Optn, Orc1, Orc6, Otub2, P4ha3, Pabir2, Pabpc4, Pan3, Parp2, Parp8, Parpbp, Pask, Pbk, Pbx3, Pcdh7 (PMID 25729387)
- Pck2, Pcm1, Pde3b, Pdxp, Pfkm, Pgm2l1, Pheta2, Phf14, Phf21a, Pias1, Picalm, Pigq, Pih1d1, Pik3c3, Pip5k1b, Pklr, Pkn2, Pla2g4a, Plcb1, Plcl2, Pld1, Plek2, Plk1, Plk4, Poc1a, Poc1b, Pola1, Pola2, Pold2, Pole, Pole2, Pole3, Polh, Ppa2, Ppm1a, Ppox, Ppp1r12a, Ppp1r15a, Ppp2r5e, Prc1, Prdx4, Prim2, Prkar2a, Prkdc, Prnp, Prpf4b, Psip1, Psmf1, Ptdss2, Ptpa, Ptpre, Pttg1, Pum1, Pum2, Rab3il1, Rabep1, Racgap1, Rad23a, Rad51ap1, Rad51c, Rad54l, Ralgps2, Ranbp10, Rap1gap2, Rapgef2, Rasa1, Rassf6, Rbm43, Rbm6, Rcsd1, Rec114, Reep4, Reep6, Relch, Reln, Rev3l, Rfc3, Rfc4, Rfwd3, Rfx7, Rgs12, Rhag, Rhbdd1, Rhd, Rif1, Ripor2, Rnase2, Rnf123, Rnf19a, Rngtt, Rpa3, Rps6ka5, Rrad, Rreb1, Rrm2, Rsbn1, Rsf1, Runx1, Sapcd2, Satb1, Scaf8, Sec14l2, Selenbp1, Sema4b, Senp6, Senp7, Septin8, Serinc5, Setd2, Sgms1, Sh2d4a, Sh3bp5, Sh3tc2, Sh3yl1, Sipa1l2, Siva1, Ska1, Ska3, Slbp, Slc11a2, Slc12a6, Slc14a1, Slc16a1, Slc16a10, Slc22a23, Slc22a4, Slc25a21, Slc25a37, Slc25a52, Slc30a9, Slc35d1, Slc38a5, Slc43a1, Slc46a3, Slc4a1, Slc6a20a, Slc6a9, Slc7a5, Slk, Smc2, Smchd1, Smpd4, Snca, Uqcc5, Sord, Sos2, Sowaha, Sox6, Sp4, Spag5 (PMID 25729387)
- Spag9, Spc25, Spdl1, Sphk1, Spint1, Spr, Spta1, Ssbp3, St3gal2, St6gal1, St8sia4, Stag1, Stag2, Stambpl1, Steap3, Stradb, Strn, Stx2, Stxbp5, Suv39h1, Svil, Syncrip, Synrg, Taf3, Tarbp2, Tbc1d31, Tcf19, Tcf20, Tcf4, Tdp1, Tdrp, Tfdp2, Tfr2, Tfrc, Tgfbi, Thoc2, Tiam1, Tifab, Timeless, Timm21, Tjp2, Tk1, Tlcd4, Tle4, Tlk1, Tlk2, Tmcc1, Slc9d1, Tmem131, Tmem14c, Tmem238, Tmie, Tmod1, Tmpo, Tnfrsf14, Tnrc6b, Tom1l1, Top1, Top2a, Traip, Trak2, Trim24, Trim33, Trim37, Trim59, Trmo, Troap, Trpc2, Trps1, Tspan33, Tspan5, Ttc27, Ttk, Tubb4b, Tubg1, Tubgcp2, Tut4, Tyms, Ubac1, Ube2c, Ube2t, Ube3a, Ubr1, Ubr3, Ubxn11, Ugt8, Uhrf1, Unc5cl, Urah, Uri1, Urod, Uros, Usp15, Usp3, Usp30, Usp32, Usp34, Usp46, Usp6nl, Usp7, Vav2, Vav3, Vopp1, Vps13b, Wapl, Wdhd1, Wdr33, Wdr44, Wdr70, Wnt2, Wscd1, Wwp1, Xpo7, Xrcc2, Ypel4, Zcchc7, Zdhhc14, Zeb2, Zfp148, Zfp280d, Zfp367, Zfp407, Zfp638, Zmiz1, Zmym2, Zmym4, Zfp292, Zzz3 (PMID 25729387)

Topotecan results in increased expression of mRNA:
- A3galt2, Abca1, Abi3bp, Ackr4, Acp5, Adam8, Adamts1, Adamts5, Adamts9, Adgra2, Adgre1, Adgrf5, Adgrl2, Adgrl4, Adm, Aebp1, Aen, Afap1l2, Agpat4, Agrn, Ajuba, Akr1b15, Alcam, Aldh1l2, Aldh7a1, Alox12e, Alox15, Amotl2, Angpt2, Angpt4, Angptl4, Antxr2, Anxa4, Anxa5, Apln, Apobec1, Apoe, Armcx2, Armcx4, Asb2, Atf3, Atp1b1, Atp8b1, B3galnt1, B3gnt5, Bambi, Basp1, Bbc3, Bcl2a1, Bcl9l, Bgn, Bhlhe40, Bhlhe41, Bmp2, Bmp4, Bmp6, C11h3orf70, C19h1orf198, C1qtnf5, C1r, C3ar1, C6, Cadm1, Cald1, Ca3, Ca8, Casp4, Cavin3, Ccdc80, CCL13, Ccl2, Ccl20, Ccl3, Ccl4, Ccl5, Ccl6, Ccl7, Ccl9, Ccn1, Ccn2, Ccnd1, Ccng1, Ccr1, Ccr3, Ccr5, Cd14, Cd151, Cd163, Cd200, Cd200r1, Cd38, Cd3d, Cd3e, Cd5l, Cd69, Cd7, Cd74, Cd83, Cd86, Cd8a, Cdh11, Cdh2, Cdkn1a, Cdkn1c, Cdo1, Ceacam1, Cebpb, Cebpd, Cfh, Chac1, Ckb, Clec10a, Clec4a3, Clmp, Cma1, Col12a1, Col14a1, Col1a2, Col3a1, Col4a1, Col5a1, Col5a2, Col6a1, Col6a2, Col8a1, Colec12, Copg2, Copz2, Cpe, Cpne8, Crim1, Crispld2, Crtap, Crym, Csf1, Cthrc1, Ctsf, Ctsl, Cttnbp2nl, Cxcl1, Cxcl12, Cxcl16, Cxcl2, Cxcl6, Cxcr2, Cyp1b1, Cyp26b1, Dab2, Dclk1, Ddias (PMID 25729387)
- Ddit3, Ddit4, Ddr2, Ddx60, Dennd2b, Depdc7, Dhx58, Dlgap4, Dlx5, Dram1, Dst, Dtnb, Dtx3l, Dusp1, Dusp2, Dusp6, Efemp2, Egr1, Egr2, Emcn, Emid1, Emp1, Enah, Enc1, Eno3, Enpp3, Eola1, Errfi1, Etv1, Etv3, Eva1b, F11r, F2r, F2rl2, Fabp4, Fam114a1, Fam167b, Fam43a, Fat1, Fblim1, Fbln5, Fbn1, Fcgr1a, Fcgr3a, Fcgrt, Fcmr, Fermt2, Fgf7, Fgfr1, Fgfr2, Fhl2, Fhod1, Filip1l, Fkbp10, Fkbp9, Fmo1, Folr2, Fos, Fpgs, Frmd6, Fst, Fstl1, G0s2, Gadd45b, Gadd45g, Gas6, Gask1b, Gata3, Gbp2, Gcnt2, Gdf15, Gfer, Ggct, Ggcx, Gimap4, Gja1, Golm1, Gpc1, Gpd1, Gpihbp1, Gpm6b, Gpnmb, Gpr137b, Gpr176, Gpx7, Gpx8, Grb14, Gsta1, Gstm2, Gzmb, Gzmm, H2ac25, H3C7, H4c8, Has2, Hbe1, Hdc, Helz2, Heph, Hes1, Hes6, Hexim1, Higd1a, Hist1h2bq, Hmox1, Hoxa10, Hps6, Hsd11b1, Hsf2, Hspa1a, Htra1, Icam1, Id2, Id3, Id4, Ier2, Ier3, Ier5, Ifi27, Ifi27l2a, Ifi44l, Ifit1, Ifit2, Ifit3, Ifitm3, Igd, Igf1, Igfbp3, Igfbp4, Igfbp7, Igsf3, Igtp, Ikbip, Il18, Il1a, Il1b, Il1r2, Il1rap, Il1rl1, Il2rb, Il33, Il6st, Il7, Il7r, Inhbb, Irf1, Irf7, Irgm, Irx3, Isg15 (PMID 25729387)
- Itga1, Itgal, Itgb5, Jag1, Jam3, Jun, Junb, Kank4, Kazald1, Kcnj8, Kctd15, Kdelr3, Kdr, Kitlg, Klf6, Klhl13, Klrb1a, Klrd1, Lamb1, Lamb2, Lats2, Ldb2, Lgmn, Lhfpl6, Lilrb3, Lilrb4, Lima1, Limch1, Lmo7, Lox, Loxl1, Loxl3, Lpar1, Lpl, Ltb, Ltk, Lxn, Ly6e, Lyve1, Mafb, Maff, Maged1, Maged2, Mal, Map4k4, Marcks, Matn3, Mcpt1, Mdfic, Mdk, Mdm2, Metrnl, Mfap5, Mgp, Mid1, Mllt6, Mme, Mmp12, Mmp14, Mmp2, Mmp23, Mob1b, Morc4, Mpdz, Mpzl1, Mrc1, Mrps6, Ms4a1, Ms4a7, Mt2, Mtarc1, Mx1, Mxra8, Mylk, Myo1b, Ndnf, Ndrg2, Nectin3, Neil1, Neo1, Nfkbia, Nfkbid, Nherf4, Nid1, Ninj1, Nol3, Npdc1, Npy, Nqo2, Nr1h3, Nrarp, Nrep, Nsg1, Oas1a, Oasl, Ogn, Olfml2b, Olfml3, Omd, Opn3, P2ry10, P3h4, Pam, Panx3, Parp12, Pawr, Pcolce, Pde2a, Pdgfa, Pdgfrb, Pdgfrl, Pdp2, Pea15, Penk, Pfn2, Phlda2, Phlda3, Pias3, Pik3c2b, Pilra, Pira2, Plaat3, Plac9, Plagl1, Pld3, Plin2, Plk2, Pln, Plod2, Plpp3, Pls3, Plvap, Pmp22, Podnl1, Polg2, Ppic, Ppp1r3b, Prf1, Prickle2, Prok2, Pros1, Prr5l, Prss23, Ptgfrn, Pth1r, Ptn, Ptprd, Ptprf, Pvr, Pxdc1 (PMID 25729387)
- Pycr1, Rab20, Rab34, Rac1, Rai14, Ramp3, Raph1, Rarres1, Rarres2, Rasa4, Rasd1, Rasgrp3, Rbfox2, Rbm47, Rbms3, Rbp4, Rcn3, Reck, RGD1311300, Rgs1, Rhob, Rhobtb3, Rhoc, Rhoj, Rig1, Rnd3, Rnf213, Rnf227, Rpl39l1, Rras2, RT1-Ba, RT1-CE16, RT1-CE5, RT1-Da, RT1-Db1, Rtp4, S100a16, S1pr1, Samd9, Samsn1, Sat1, Scarb2, Sdc1, Sdc2, Sdc4, Selenom, Sema6d, Septin4, Serpinb2, Serpinb6b, Serpinb9, Serpine1, Serpinf1, Serpinh1, Serpini1, Sertad1, Sesn2, Sfrp1, Sgce, Sh2b2, Shox2, Slamf9, Slc12a7, Slc15a3, Slc18a2, Slc19a2, Slc22a18, Slc24a3, Slc27a3, Slc29a1, Slc2a3, Slc30a1, Slc37a2, Slc39a14, Slc47a1, Slc5a3, Slc6a4, Slc6a6, Slco2b1, Slfn2, Slfn3, Slit2, Slpi, Smarcd3, Smoc2, Smpd3, Snai1, Snn, Snx18, Sod2, Sorl1, Sowahc, Sparc, Spats2l, Spic, Spns2, Spon1, Spp1, Srpx, Srpx2, Stab1, Stab2, Stard13, Steap2, Steap4, Stfa2l2, Stk4, Stra6l, Sulf1, Sytl2, Taf1d, Tagln, Tbc1d10c, Tcf7, Tchh, Tcrb, Tfpi2, Tgfb2, Thyn1, Timp1, Timp2, Tjp1, Tlr2, Tm4sf1, Tmbim1, Tmed5, Tmem106a, Tmem176a, Tmem178a, Tmem204, Tmem35a, Tmem37, Tmem47, Tmem98, Tnc, Tnf, Tnfrsf12a, Tob1, Tp53inp1, Tpm2, Tpsab1, Trib3, Tril, Trip6, Tsc22d1, Tspan4, Tspan6, Tyro3, Uaca, Uba5 (PMID 25729387)
- Ubl4a, Ugcg, Ugdh, Unc5b, Upp1, Usp18, Vcan, Vegfc, Vldlr, Vstm4, Wif1, Xcl1, Zc2hc1a, Zdhhc20, Zfand2a, Zfhx4, Zfp36l1, Zfp423, Zfp503, Zfp688, Zfp830 (PMID 25729387)

Topotecan affects the expression of mRNA:
- Ash1l, Cited4, Dpf3, Ebf3, Lig1, Phf7, Pparg, Tcf7l2 (PMID 25729387)

Interactions in context:
- [Oxaliplatin co-treated with Topotecan] results in decreased expression of 2610318N02RIKL mRNA (PMID 25729387)
- [Oxaliplatin co-treated with Topotecan] results in increased expression of A3GALT2 mRNA (PMID 25729387)
- [Oxaliplatin co-treated with Topotecan] results in decreased expression of AAAS mRNA (PMID 25729387)
- [Oxaliplatin co-treated with Topotecan] results in decreased expression of AAK1 mRNA (PMID 25729387)
- [Oxaliplatin co-treated with Topotecan] results in increased expression of AARD mRNA (PMID 25729387)
- [Oxaliplatin co-treated with Topotecan] results in decreased expression of AATF mRNA (PMID 25729387)
- [Oxaliplatin co-treated with Topotecan] results in increased expression of ABCA1 mRNA (PMID 25729387)
- [Oxaliplatin co-treated with Topotecan] results in decreased expression of ABCB10 mRNA (PMID 25729387)
- [Oxaliplatin co-treated with Topotecan] results in decreased expression of ABCB4 mRNA (PMID 25729387)
- [Oxaliplatin co-treated with Topotecan] results in decreased expression of ABCB6 mRNA (PMID 25729387)
- [Oxaliplatin co-treated with Topotecan] results in decreased expression of ABCC4 mRNA (PMID 25729387)
- [Oxaliplatin co-treated with Topotecan] results in decreased expression of ABCG2 mRNA (PMID 25729387)
- [Oxaliplatin co-treated with Topotecan] results in increased expression of ABCG3L1 mRNA (PMID 25729387)
- [Oxaliplatin co-treated with Topotecan] results in decreased expression of ABCG4 mRNA (PMID 25729387)
- [Oxaliplatin co-treated with Topotecan] results in decreased expression of ABHD6 mRNA (PMID 25729387)
- [Oxaliplatin co-treated with Topotecan] results in decreased expression of ABI1 mRNA (PMID 25729387)
- [Oxaliplatin co-treated with Topotecan] results in increased expression of ABI3 mRNA (PMID 25729387)
- [Oxaliplatin co-treated with Topotecan] results in increased expression of ABI3BP mRNA (PMID 25729387)
- [Oxaliplatin co-treated with Topotecan] results in decreased expression of ACACA mRNA (PMID 25729387)
- [Oxaliplatin co-treated with Topotecan] results in decreased expression of ACBD6 mRNA (PMID 25729387)
- [Oxaliplatin co-treated with Topotecan] results in increased expression of ACER2 mRNA (PMID 25729387)
- [Oxaliplatin co-treated with Topotecan] results in decreased expression of ACKR1 mRNA (PMID 25729387)
- [Oxaliplatin co-treated with Topotecan] results in increased expression of ACKR3 mRNA (PMID 25729387)
- [Oxaliplatin co-treated with Topotecan] results in increased expression of ACKR4 mRNA (PMID 25729387)
- [Oxaliplatin co-treated with Topotecan] results in decreased expression of ACOT13 mRNA (PMID 25729387)
- [Oxaliplatin co-treated with Topotecan] results in decreased expression of ACP1 mRNA (PMID 25729387)
- [Oxaliplatin co-treated with Topotecan] results in increased expression of ACP5 mRNA (PMID 25729387)
- [Oxaliplatin co-treated with Topotecan] results in decreased expression of ACSL1 mRNA (PMID 25729387)
- [Oxaliplatin co-treated with Topotecan] results in decreased expression of ACSL5 mRNA (PMID 25729387)
- [Oxaliplatin co-treated with Topotecan] results in decreased expression of ACSS1 mRNA (PMID 25729387)
- [Oxaliplatin co-treated with Topotecan] results in decreased expression of ACTL6A mRNA (PMID 25729387)
- [Oxaliplatin co-treated with Topotecan] results in increased expression of ACTR2 mRNA (PMID 25729387)
- [Oxaliplatin co-treated with Topotecan] results in increased expression of ACVR1 mRNA (PMID 25729387)
- [Oxaliplatin co-treated with Topotecan] results in increased expression of ACVRL1 mRNA (PMID 25729387)
- [Oxaliplatin co-treated with Topotecan] results in decreased expression of ACYP1 mRNA (PMID 25729387)
- [Oxaliplatin co-treated with Topotecan] results in increased expression of ADA mRNA (PMID 25729387)
- [Oxaliplatin co-treated with Topotecan] results in increased expression of ADAM8 mRNA (PMID 25729387)
- [Oxaliplatin co-treated with Topotecan] results in increased expression of ADAMTS1 mRNA (PMID 25729387)
- [Oxaliplatin co-treated with Topotecan] results in increased expression of ADAMTS4 mRNA (PMID 25729387)
- [Oxaliplatin co-treated with Topotecan] results in increased expression of ADAMTS5 mRNA (PMID 25729387)
- [Oxaliplatin co-treated with Topotecan] results in increased expression of ADAMTS9 mRNA (PMID 25729387)
- [Oxaliplatin co-treated with Topotecan] results in increased expression of ADAP2 mRNA (PMID 25729387)
- [Oxaliplatin co-treated with Topotecan] results in increased expression of ADARB1 mRNA (PMID 25729387)
- [Oxaliplatin co-treated with Topotecan] results in increased expression of ADCY2 mRNA (PMID 25729387)
- [Oxaliplatin co-treated with Topotecan] results in increased expression of ADCY4 mRNA (PMID 25729387)
- [Oxaliplatin co-treated with Topotecan] results in decreased expression of ADD2 mRNA (PMID 25729387)
- [Oxaliplatin co-treated with Topotecan] results in increased expression of ADGRA2 mRNA (PMID 25729387)
- [Oxaliplatin co-treated with Topotecan] results in increased expression of ADGRF5 mRNA (PMID 25729387)
- [Oxaliplatin co-treated with Topotecan] results in increased expression of ADGRL2 mRNA (PMID 25729387)
- [Oxaliplatin co-treated with Topotecan] results in increased expression of ADGRL4 mRNA (PMID 25729387)
- [Oxaliplatin co-treated with Topotecan] results in decreased expression of ADK mRNA (PMID 25729387)
- [Oxaliplatin co-treated with Topotecan] results in increased expression of ADM mRNA (PMID 25729387)
- [Oxaliplatin co-treated with Topotecan] results in decreased expression of ADSL mRNA (PMID 25729387)
- [Oxaliplatin co-treated with Topotecan] results in decreased expression of ADSS1 mRNA (PMID 25729387)
- [Oxaliplatin co-treated with Topotecan] results in increased expression of AEBP1 mRNA (PMID 25729387)
- [Oxaliplatin co-treated with Topotecan] results in increased expression of AEN mRNA (PMID 25729387)
- [Oxaliplatin co-treated with Topotecan] results in increased expression of AFAP1L2 mRNA (PMID 25729387)
- [Oxaliplatin co-treated with Topotecan] results in decreased expression of AFF4 mRNA (PMID 25729387)
- [Oxaliplatin co-treated with Topotecan] results in decreased expression of AFG1L mRNA (PMID 25729387)
- [Oxaliplatin co-treated with Topotecan] results in decreased expression of AFG2A mRNA (PMID 25729387)
- [Oxaliplatin co-treated with Topotecan] results in decreased expression of AFTPH mRNA (PMID 25729387)
- [Oxaliplatin co-treated with Topotecan] results in decreased expression of AGAP1 mRNA (PMID 25729387)
- [Oxaliplatin co-treated with Topotecan] results in decreased expression of AGFG1 mRNA (PMID 25729387)
- [Oxaliplatin co-treated with Topotecan] results in increased expression of AGPAT4 mRNA (PMID 25729387)
- [Oxaliplatin co-treated with Topotecan] results in increased expression of AGRN mRNA (PMID 25729387)
- [Oxaliplatin co-treated with Topotecan] results in increased expression of AGTR1A mRNA (PMID 25729387)
- [Oxaliplatin co-treated with Topotecan] results in decreased expression of AHSP mRNA (PMID 25729387)
- [Topotecan co-treated with Oxaliplatin] results in decreased expression of AHSP mRNA (PMID 25729387)
- [Oxaliplatin co-treated with Topotecan] results in increased expression of AIF1 mRNA (PMID 25729387)
- [Oxaliplatin co-treated with Topotecan] results in increased expression of AJUBA mRNA (PMID 25729387)
- [Oxaliplatin co-treated with Topotecan] results in decreased expression of AKAP12 mRNA (PMID 25729387)
- [Oxaliplatin co-treated with Topotecan] results in decreased expression of AKAP13 mRNA (PMID 25729387)
- [Oxaliplatin co-treated with Topotecan] results in decreased expression of AKAP9 mRNA (PMID 25729387)
- [Oxaliplatin co-treated with Topotecan] results in increased expression of AKR1B1 mRNA (PMID 25729387)
- [Oxaliplatin co-treated with Topotecan] results in increased expression of AKR1B8 mRNA (PMID 25729387)
- [Oxaliplatin co-treated with Topotecan] affects the expression of AKR1C14 mRNA (PMID 25729387)
- [Oxaliplatin co-treated with Topotecan] results in decreased expression of AKR7A2 mRNA (PMID 25729387)
- [Oxaliplatin co-treated with Topotecan] results in decreased expression of AKR7A3 mRNA (PMID 25729387)
- [Oxaliplatin co-treated with Topotecan] results in decreased expression of AKT2 mRNA (PMID 25729387)
- [Oxaliplatin co-treated with Topotecan] results in decreased expression of ALAD mRNA (PMID 25729387)
- [Oxaliplatin co-treated with Topotecan] results in decreased expression of ALDH1L1 mRNA (PMID 25729387)
- [Oxaliplatin co-treated with Topotecan] results in increased expression of ALDH1L2 mRNA (PMID 25729387)
- [Oxaliplatin co-treated with Topotecan] results in increased expression of ALDH7A1 mRNA (PMID 25729387)
- [Oxaliplatin co-treated with Topotecan] results in decreased expression of ALG14 mRNA (PMID 25729387)
- [Oxaliplatin co-treated with Topotecan] results in increased expression of ALOX12 mRNA (PMID 25729387)
- [Oxaliplatin co-treated with Topotecan] results in increased expression of ALOX12E mRNA (PMID 25729387)
- [Oxaliplatin co-treated with Topotecan] results in increased expression of ALOX15 mRNA (PMID 25729387)
- [Oxaliplatin co-treated with Topotecan] results in decreased expression of ALS2CL mRNA (PMID 25729387)
- [Oxaliplatin co-treated with Topotecan] results in decreased expression of ALYREF mRNA (PMID 25729387)
- [Oxaliplatin co-treated with Topotecan] results in decreased expression of AMBRA1 mRNA (PMID 25729387)
- [Oxaliplatin co-treated with Topotecan] results in decreased expression of AMN1 mRNA (PMID 25729387)
- [Oxaliplatin co-treated with Topotecan] results in increased expression of AMOTL2 mRNA (PMID 25729387)
- [Topotecan co-treated with Oxaliplatin] results in increased expression of AMOTL2 mRNA (PMID 25729387)
- [Oxaliplatin co-treated with Topotecan] results in decreased expression of AMPD3 mRNA (PMID 25729387)
- [Oxaliplatin co-treated with Topotecan] results in decreased expression of ANAPC1 mRNA (PMID 25729387)
- [Oxaliplatin co-treated with Topotecan] results in decreased expression of ANAPC15 mRNA (PMID 25729387)
- [Oxaliplatin co-treated with Topotecan] results in decreased expression of ANGEL2 mRNA (PMID 25729387)
- [Oxaliplatin co-treated with Topotecan] results in increased expression of ANGPT2 mRNA (PMID 25729387)
- [Oxaliplatin co-treated with Topotecan] results in increased expression of ANGPT4 mRNA (PMID 25729387)
- [Oxaliplatin co-treated with Topotecan] results in increased expression of ANGPTL4 mRNA (PMID 25729387)
- [Oxaliplatin co-treated with Topotecan] results in decreased expression of ANK1 mRNA (PMID 25729387)
- [Topotecan co-treated with Oxaliplatin] results in decreased expression of ANK1 mRNA (PMID 25729387)
- [Oxaliplatin co-treated with Topotecan] results in decreased expression of ANKFY1 mRNA (PMID 25729387)
- [Oxaliplatin co-treated with Topotecan] results in decreased expression of ANKH mRNA (PMID 25729387)
- [Oxaliplatin co-treated with Topotecan] results in decreased expression of ANKIB1 mRNA (PMID 25729387)
- [Oxaliplatin co-treated with Topotecan] results in decreased expression of ANKLE2 mRNA (PMID 25729387)
- [Oxaliplatin co-treated with Topotecan] results in decreased expression of ANKMY2 mRNA (PMID 25729387)
- [Oxaliplatin co-treated with Topotecan] results in decreased expression of ANKRD12 mRNA (PMID 25729387)
- [Oxaliplatin co-treated with Topotecan] results in decreased expression of ANKRD17 mRNA (PMID 25729387)
- [Oxaliplatin co-treated with Topotecan] results in decreased expression of ANKS1A mRNA (PMID 25729387)
- [Oxaliplatin co-treated with Topotecan] results in decreased expression of ANP32A mRNA (PMID 25729387)
- [Oxaliplatin co-treated with Topotecan] results in decreased expression of ANP32B mRNA (PMID 25729387)
- [Oxaliplatin co-treated with Topotecan] results in decreased expression of ANP32E mRNA (PMID 25729387)
- [Oxaliplatin co-treated with Topotecan] affects the expression of ANTXR2 mRNA (PMID 25729387)
- [Oxaliplatin co-treated with Topotecan] results in increased expression of ANXA4 mRNA (PMID 25729387)
- [Oxaliplatin co-treated with Topotecan] results in increased expression of ANXA5 mRNA (PMID 25729387)
- [Oxaliplatin co-treated with Topotecan] results in decreased expression of AP1B1 mRNA (PMID 25729387)
- [Oxaliplatin co-treated with Topotecan] results in decreased expression of APBB1IP mRNA (PMID 25729387)
- [Oxaliplatin co-treated with Topotecan] results in increased expression of APBB2 mRNA (PMID 25729387)
- [Oxaliplatin co-treated with Topotecan] results in decreased expression of APEH mRNA (PMID 25729387)
- [Oxaliplatin co-treated with Topotecan] results in decreased expression of API5 mRNA (PMID 25729387)
- [Oxaliplatin co-treated with Topotecan] results in increased expression of APLN mRNA (PMID 25729387)
- [Oxaliplatin co-treated with Topotecan] results in increased expression of APOBEC1 mRNA (PMID 25729387)
- [Oxaliplatin co-treated with Topotecan] results in increased expression of APOBR mRNA (PMID 25729387)
- [Oxaliplatin co-treated with Topotecan] results in increased expression of APOE mRNA (PMID 25729387)
- [Oxaliplatin co-treated with Topotecan] results in decreased expression of APOO mRNA (PMID 25729387)
- [Oxaliplatin co-treated with Topotecan] results in decreased expression of APOOL mRNA (PMID 25729387)
- [Oxaliplatin co-treated with Topotecan] results in decreased expression of AQP1 mRNA (PMID 25729387)
- [Oxaliplatin co-treated with Topotecan] results in decreased expression of AQP3 mRNA (PMID 25729387)
- [Topotecan co-treated with Oxaliplatin] results in decreased expression of AQP3 mRNA (PMID 25729387)
- [Oxaliplatin co-treated with Topotecan] results in increased expression of AQP9 mRNA (PMID 25729387)
- [Oxaliplatin co-treated with Topotecan] results in decreased expression of AQR mRNA (PMID 25729387)
- [Oxaliplatin co-treated with Topotecan] results in decreased expression of ARB2A mRNA (PMID 25729387)
- [Oxaliplatin co-treated with Topotecan] results in decreased expression of ARFGEF1 mRNA (PMID 25729387)
- [Oxaliplatin co-treated with Topotecan] results in decreased expression of ARHGAP11A mRNA (PMID 25729387)
- [Oxaliplatin co-treated with Topotecan] results in decreased expression of ARHGAP17 mRNA (PMID 25729387)
- [Oxaliplatin co-treated with Topotecan] results in decreased expression of ARHGAP21 mRNA (PMID 25729387)
- [Oxaliplatin co-treated with Topotecan] results in decreased expression of ARHGAP24 mRNA (PMID 25729387)
- [Oxaliplatin co-treated with Topotecan] results in increased expression of ARHGAP28 mRNA (PMID 25729387)
- [Oxaliplatin co-treated with Topotecan] results in decreased expression of ARHGAP39 mRNA (PMID 25729387)
- [Oxaliplatin co-treated with Topotecan] results in decreased expression of ARHGEF18 mRNA (PMID 25729387)
- [Oxaliplatin co-treated with Topotecan] results in decreased expression of ARID1B mRNA (PMID 25729387)
- [Oxaliplatin co-treated with Topotecan] results in decreased expression of ARID2 mRNA (PMID 25729387)
- [Oxaliplatin co-treated with Topotecan] results in decreased expression of ARID4B mRNA (PMID 25729387)
- [Oxaliplatin co-treated with Topotecan] results in decreased expression of ARIH1 mRNA (PMID 25729387)
- [Oxaliplatin co-treated with Topotecan] results in decreased expression of ARIH2 mRNA (PMID 25729387)
- [Oxaliplatin co-treated with Topotecan] results in increased expression of ARL11 mRNA (PMID 25729387)
- [Oxaliplatin co-treated with Topotecan] results in decreased expression of ARL15 mRNA (PMID 25729387)
- [Oxaliplatin co-treated with Topotecan] results in decreased expression of ARL4A mRNA (PMID 25729387)
- [Oxaliplatin co-treated with Topotecan] results in decreased expression of ARMC1 mRNA (PMID 25729387)
- [Oxaliplatin co-treated with Topotecan] results in increased expression of ARMCX1 mRNA (PMID 25729387)
- [Oxaliplatin co-treated with Topotecan] results in increased expression of ARMCX2 mRNA (PMID 25729387)
- [Oxaliplatin co-treated with Topotecan] results in increased expression of ARMCX4 mRNA (PMID 25729387)
- [Oxaliplatin co-treated with Topotecan] results in decreased expression of ARPP19 mRNA (PMID 25729387)
- [Oxaliplatin co-treated with Topotecan] results in decreased expression of ARPP21 mRNA (PMID 25729387)
- [Oxaliplatin co-treated with Topotecan] results in decreased expression of ASAP1 mRNA (PMID 25729387)
- [Oxaliplatin co-treated with Topotecan] results in increased expression of ASB1 mRNA (PMID 25729387)
- [Oxaliplatin co-treated with Topotecan] results in increased expression of ASB2 mRNA (PMID 25729387)
- [Oxaliplatin co-treated with Topotecan] results in decreased expression of ASCC3 mRNA (PMID 25729387)
- [Oxaliplatin co-treated with Topotecan] results in decreased expression of ASF1A mRNA (PMID 25729387)
- [Oxaliplatin co-treated with Topotecan] results in decreased expression of ASF1B mRNA (PMID 25729387)
- [Oxaliplatin co-treated with Topotecan] affects the expression of ASH1L mRNA (PMID 25729387)
- [Oxaliplatin co-treated with Topotecan] results in decreased expression of ASNS mRNA (PMID 25729387)
- [Oxaliplatin co-treated with Topotecan] results in decreased expression of ASPM mRNA (PMID 25729387)
